# MLLT1
Organism: Homo sapiens
Identifier: Q03111
Protein name: Protein ENL

Regulation collected from pathway and interaction resources:
ATM (Serine-protein kinase ATM) acts on MLLT1 [PhosphoSite, iPTMnet; PMID 25921070]
CCNT1+CDK9 complex inhibits MLLT1 [SIGNOR; PMID 17135274]
AR (Androgen receptor) regulates transcription of MLLT1 [HTRIdb; PMID 20610535]
Phosphorylation at Ser394 by ATM [PhosphoSite]
Phosphorylation at Ser398 by ATM [PhosphoSite]
Binding partners, no direction known: AFF1 [HINT, HPRD, Lit-BM-17; PMID 15856011, 19956800, 20153263, 33961781, 20431927, 21030982, 24367103, 25921070]; AFF4 [HINT, HPRD, IntAct, Lit-BM-17, SPIKE; PMID 15856011, 20153263, 21729782, 21873227, 33961781, 20431927, 25921070]; CBX8 [HINT, HPRD, Lit-BM-17; PMID 11313972, 15856011, 20431927]; DOT1L [HINT, IntAct, SPIKE; PMID 20153263, 20203130]; MLLT10 [HINT, HPRD, Lit-BM-17; PMID 15856011, 20203130, 20431927]; WDR5 [BioGRID, HINT, Lit-BM-17; PMID 18829457, 18829459]

Intercellular roles and location: intracellular